MetaCyc pathway: chrysin biosynthesis

1 reaction in ModelSEED biochemistry, ordered through shared intermediates.

1. rxn07870 | flavanone,2-oxoglutarate:oxygen oxidoreductase (dehydrating) | O2 + 2-Oxoglutarate + Pinocembrin => H2O + CO2 + Succinate + H+ + Chrysin | EC 1.14.11.22

Classes: Flavonol Biosynthesis; Flavonoid Biosynthesis; Phenylpropanoid Derivative Biosynthesis; Secondary Metabolite Biosynthesis